Pathway figure: Synthesis and therapeutic mechanism of MFMP
Paper: Porphyrin oriented bimetallic sonodynamic MOF for enhanced ferroptosis and cGAS-STING pathway mediated antitumor immunotherapy. Huan-Hui Wang, et al. J Nanobiotechnology. 2026;24(NA). PMC13255352, S1
Possible Homo sapiens genes, matched automatically to the figure's text: AOX1, GPX4, LPO, RPLP0, STING1, CGAS, IFNB1, TNF, IL6, KAT8, ATP8A2, HMGB1, CHUK, IKBKB, IKBKG, IKBKE, TBK1, CALCR, CALR, SLC6A8, GSDMD

Caption: Synthesis and therapeutic mechanism of MFMP. (a) MFMP was synthesized by one-step co-assembly of FeTCPP and MnCl2 followed by CRGDK modification. (b) Sonodynamic activation enhances MFMP-induced ferroptosis and pyroptosis, triggers the cGAS-STING pathway, and (c) consequently promotes DCs maturation, antigen presentation, and T cell mediated antitumor immunity
